UBE2E2: pathway-derived functional interactions
Reactome functional interaction network. Organism: Homo sapiens.

UBE2E2 is acted on by [activation] SUMO1.
UBE2E2 is functionally linked, without direction, to [same complex, shared input] PARK2.